Schematic diagram indicating how c-Jun affects angiogenesis in HUVECs through exosome/miR-494/PTEN signal pathway
Targeting c-Jun in A549 Cancer Cells Exhibits Antiangiogenic Activity In Vitro and In Vivo Through Exosome/miRNA-494-3p/PTEN Signal Pathway. Chen Shao, et al. Front Oncol. 2021;11:663183. PMC8062808, F6
